C1b-C1y:*-C8y:C1y+C8y-C1y+C8y; C8x-C8y:*-C1y:C8x+C8y-C8x+C8y
KEGG reaction class RC03387 (atom-type changes at the reaction centre, the different atoms and the matched atoms)

## Substrate-product pairs
  Deoxypodophyllotoxin / Dihydroanhydropodorhizol

## Reactions
  Dihydroanhydropodorhizol + 2-Oxoglutarate + Oxygen <=> Deoxypodophyllotoxin + Succinate + CO2 + H2O (R11210)

## Pathways
  Biosynthesis of various plant secondary metabolites (rn00999)
  Metabolic pathways (rn01100)
  Biosynthesis of secondary metabolites (rn01110)

## Orthologs
  (-)-deoxypodophyllotoxin synthase [EC:1.14.20.8] (K21202)
